# PdxW - Rhodospirillales

Organism: Rhodospirillales
Source: RegPrecise 3
Regulator type: Transcription factor
Genomes: Magnetospirillum magnetotacticum MS-1 (1 genes); Magnetospirillum magneticum AMB-1 (1 genes)
Most common sites: AAGTGGCTC-(14)-AACTGGGCC-(8)-GAACCGCTT, AAGTGGCTC-(14)-AAGTGGATC-(8)-GAGCCACTT

Regulated gene orthologs, most conserved first:
- pdxO (Pyridoxamine 5'-phosphate oxidase-related, FMN-binding): 2 of 2 genomes (Magn03008367, amb1377)

Biological process: Pyridoxine/pyridoxal homeostasis
Effector: Pyridoxal-5-phosphate
Regulator family: GntR/MocR
